A compound

## Properties
- Formula: C47H51NO14
- Exact mass: 853.3310
- Mol weight: 853.90

## Reactions
- Baccatin III <=> this compound (R06320)
- 3'-N-Debenzoyltaxol + Benzoyl-CoA <=> this compound + CoA (R08171, EC 2.3.1.321, 2.3.1.-)

## Pathways
- Diterpenoid biosynthesis (map00904)
- Biosynthesis of terpenoids and steroids (map01062)
- Metabolic pathways (map01100)
- Biosynthesis of secondary metabolites (map01110)
- Bile secretion (map04976)

## Classification
- Lipids > PR  Prenol lipids > PR01 Isoprenoids > PR0104 C20 isoprenoids (diterpenes) > PR010439 Taxane and Abeotaxane diterpenoids
- Phytochemical compounds > Terpenoids > Diterpenoids (C20) > Taxanes
- Natural toxins > Phytotoxins > Terpenoids > Diterpenoids
- Secondary metabolites in pathway maps [br08011.html] > Biosynthetic pathways and modules of secondary metabolites

The compound described above: Paclitaxel
KEGG compound C07394

## Comment
- Same as: D00491

## Cross-references
- CAS: 33069-62-4
- PubChem: 9598
- LIPIDMAPS: LMPR0104390001
- KNApSAcK: C00002365
- PDB-CCD: TA1[PDBj]
- NIKKAJI: J17.834I
